# SNF2/RAD54 helicase
Organism: Homo sapiens
Source: UniProt family, family

Members (32):
- ATRX, BTAF1, CHD1, CHD1L, CHD2, CHD3, CHD4, CHD5, CHD6, CHD7, CHD8, CHD9, EP400, ERCC6, ERCC6L, ERCC6L2, HELLS, HLTF, INO80, RAD54B, RAD54L, RAD54L2, SHPRH, SMARCA1, SMARCA2, SMARCA4, SMARCA5, SMARCAD1, SMARCAL1, SRCAP, TTF2, ZRANB3